Arginine and proline metabolism (SABIO-RK pathway)

1. NAD+ + 2 H2O + 3,4-Dihydro-2H-Pyrrole-2-carboxylate <-> NADH + H+ + L-Glutamate
   L-glutamate gamma-semialdehyde dehydrogenase (EC 1.2.1.88): Homo sapiens
2. H2O + Agmatine <-> NH3 + N-Carbamoylputrescine
   agmatine deiminase (EC 3.5.3.12): Enterococcus faecalis aguA (Q837U5); Pseudomonas aeruginosa
3. H2O + Creatinine <-> Creatine
   creatininase (EC 3.5.2.10): Pseudomonas putida crnA (P83772)
   inhibitors (-): Guanidine
   cofactors: Zn2+
4. H2O + Creatinine <-> NH3 + N-Methylhydantoin
5. Putrescine + Spermidine <-> 1,3-Diaminopropane + Homospermidine
   deoxyhypusine synthase (EC 2.5.1.46): Homo sapiens DHPS (P49366); Senecio vernalis DHS1 (Q9SC14)
   homospermidine synthase (spermidine-specific) (EC 2.5.1.45): Senecio vernalis P60038, HSS1 (Q9SC13)
6. H2O + O2 + Spermidine <-> H2O2 + Putrescine + 3-Aminopropanal
   spermine oxidase (EC 1.5.3.16): Ascaris suum; Homo sapiens PAOX (Q6QHF9); Zea mays
7. L-Glutamate + N2-Acetyl-L-ornithine <-> L-Ornithine + N-Acetyl-L-glutamate
   glutamate N-acetyltransferase (EC 2.3.1.35): Citrullus lanatus Q3C251; Geobacillus stearothermophilus argJ (Q07908); Methanocaldococcus jannaschii argJ (Q57645); Saccharomyces cerevisiae ARG7 (Q04728); Streptomyces clavuligerus argJ1 (Q9LCS7); Thermotoga neapolitana argJ (Q9Z4S1)
8. ATP + Guanidinoacetate <-> ADP + Phosphoguanidinoacetate
9. NAD+ + H2O + 4-Guanidinobutanal <-> NADH + H+ + 4-Guanidinobutanoate
   aldehyde dehydrogenase (NAD+) (EC 1.2.1.3): Homo sapiens ALDH9A1 (P49189)
10. 1,3-Diaminopropane + S-Adenosylmethioninamine <-> 5'-Deoxy-5'-(methylthio)adenosine + Bis(3-aminopropyl)amine
   sym-norspermidine synthase (EC 2.5.1.23): Pyrococcus furiosus speE (Q8U4G1)
11. NAD+ + trans-4-Hydroxy-L-proline <-> NADH + H+ + 4-Oxoproline
12. NADP+ + trans-4-Hydroxy-L-proline <-> H+ + NADPH + 4-Oxoproline
13. NADP+ + trans-4-Hydroxy-L-proline <-> H+ + NADPH + L-1-Pyrroline-3-hydroxy-5-carboxylate
14. FAD + trans-4-Hydroxy-L-proline <-> FADH2 + L-1-Pyrroline-3-hydroxy-5-carboxylate
15. Phosphate + NADP+ + L-Glutamate 5-semialdehyde <-> H+ + NADPH + L-Glutamyl 5-phosphate
   glutamate-5-semialdehyde dehydrogenase (EC 1.2.1.41): Pseudomonas aeruginosa
16. L-Glutamate 5-semialdehyde <-> H2O + (S)-1-Pyrroline-5-carboxylate
17. NAD+ + H2O + N4-Acetylaminobutanal <-> NADH + H+ + 4-Acetamidobutanoate
   aldehyde dehydrogenase (NAD+) (EC 1.2.1.3): Homo sapiens ALDH9A1 (P49189)
18. L-Proline + Acceptor <-> Reduced acceptor + (S)-1-Pyrroline-5-carboxylate
19. NAD+ + H2O + N2-(1-Carboxyethyl)-L-arginine <-> Pyruvate + NADH + H+ + L-Arginine
   D-octopine dehydrogenase (EC 1.5.1.11): Nautilus pompilius
20. 2 H2O + N2-Succinyl-L-arginine <-> CO2 + 2 NH3 + N2-Succinyl-L-ornithine
21. H2O + NADP+ + N2-(D-1,3-Dicarboxypropyl)-L-arginine <-> H+ + L-Arginine + NADPH + 2-Oxoglutarate
22. ATP + L-Glutamate <-> ADP + L-Glutamyl 5-phosphate
   glutamate 5-kinase (EC 2.7.2.11): Escherichia coli proB (P0A7B5); Leishmania donovani G5K (A0A0R6Y3I5); Vigna aconitifolia P32296
   inhibitors (-): 3,4-Dehydro-L-proline; 3,4-Dehydroproline; ADP; AMP; D-Fructose 6-phosphate; L-4-Thioproline; L-Azetidine 2-carboxylic acid; L-Proline; Proline
   cofactors: Mg2+
23. H2O + N-Carbamoylputrescine <-> CO2 + NH3 + Putrescine
   N-carbamoylputrescine amidase (EC 3.5.1.53): Arabidopsis thaliana CPA (Q8VYF5); Pseudomonas aeruginosa
24. L-Ornithine <-> L-Proline + NH3
   ornithine cyclodeaminase (EC 4.3.1.12): Agrobacterium tumefaciens ocd (P09773)
   activators (+): L-Arginine
   cofactors: NAD+
25. ATP + N-Acetyl-L-glutamate <-> ADP + N-Acetyl-L-glutamyl 5-phosphate
   acetylglutamate kinase (EC 2.7.2.8): Arabidopsis thaliana NAGK (Q9SCL7), GLB1 (Q9ZST4); Escherichia coli argB (P0A6C8); Pisum sativum
   activators (+): 2-Oxoglutarate
   inhibitors (-): Arginine
26. H2O + 5'-Deoxy-5'-(methylthio)adenosine <-> Adenine + 5-Methylthio-D-ribose
   methylthioadenosine nucleosidase (EC 3.2.2.16): Homo sapiens; Lupinus luteus MTAN (B6DX57)
   adenosylhomocysteine nucleosidase (EC 3.2.2.9): Escherichia coli mtnN (P0AF12)
   activators (+): Phosphate
   inhibitors (-): (S)-9-(2,3-Dihydroxypropyl)-adenine; 3-Deazaadenine; Adenosine 5'-carboxamide; Decoyinine; Erythro-9-(2-hydroxy-3-nonyl)adenine; S-Adenosyl-L-homocysteine; Sinefungin
27. H2O + L-1-Pyrroline-3-hydroxy-5-carboxylate <-> L-4-Hydroxyglutamate semialdehyde
28. NAD+ + 2 H2O + L-1-Pyrroline-3-hydroxy-5-carboxylate <-> NADH + H+ + L-erythro-4-Hydroxyglutamate
29. ATP + L-Arginine <-> ADP + L-Arginine phosphate
   arginine kinase (EC 2.7.3.3): Fenneropenaeus chinensis Q4KY22; Frankliniella occidentalis; Limulus polyphemus P51541; Metapenaeus ensis B1PVZ9; Torpedo californica
   activators (+): 1,4-Dithiothreitol
   inhibitors (-): Phosphocreatine
30. H2O + L-Arginine + O2 <-> NH3 + H2O2 + 5-Guanidino-2-oxopentanoate
   L-amino-acid oxidase (EC 1.4.3.2): Agkistrodon rhodostoma; Bungarus fasciatus; Daboia russelii G8XQX1; Naja kaouthia P0C2D4; Ophiophagus hannah
   cofactors: FAD
31. H+ + L-Arginine + NADPH + O2 <-> H2O + NADP+ + N-(omega)-Hydroxyarginine
32. 2-Oxoglutarate + L-erythro-4-Hydroxyglutamate <-> L-Glutamate + D-4-Hydroxy-2-oxoglutarate
33. H2O + Peptide <-> L-Proline + Peptide